A KEGG ortholog group

Reactions catalysed:
KDO2-lipid A + 2-Oxoglutarate + Oxygen <=> (S)-2-Hydroxymyristate-modified lipid A + Succinate + CO2 (R12210)

Pathways:
Lipopolysaccharide biosynthesis (map00540)

Functional classification:
KEGG Orthology (KO) > Brite Hierarchies > Protein families: metabolism > Lipopolysaccharide biosynthesis proteins
Lipopolysaccharide biosynthesis proteins > Lipid A

The ortholog described above: beta-hydroxylase
KEGG ortholog K12979
Symbol: lpxO
EC: 1.14.11.-

Genes in model organisms:
Pseudomonas aeruginosa PAO1: lpxO2, lpxO1

Cross-references:
COG: COG3555

References:
Gibbons HS et al. Oxygen requirement for the biosynthesis of the S-2-hydroxymyristate moiety in Salmonella typhimurium lipid A. Function of LpxO, A new Fe2+/alpha-ketoglutarate-dependent dioxygenase homologue. J Biol Chem 275:32940-9 (2000) doi:10.1074/jbc.M005779200
